RPL17: pathway-derived functional interactions
Reactome functional interaction network. Organism: Homo sapiens.

RPL17 acts on [catalysis, same complex, shared input] EEF1A1.
RPL17 acts on [catalysis] EIF2S1, EIF2S2, EIF2S3.
RPL17 acts on and is acted on by [catalysis, same complex, shared input] FAU, RPL10, RPL10A, RPL11, RPL12, RPL13, RPL13A, RPL14, RPL15, RPL18, RPL18A, RPL19, RPL21, RPL22, RPL23, RPL23A, RPL24, RPL26, RPL27, RPL27A, RPL28, RPL29, RPL3, RPL30, RPL31, RPL32, RPL34, RPL35, RPL35A, RPL36, RPL36A, RPL37, RPL37A, RPL38, RPL39, RPL4, RPL41, RPL5, RPL6, RPL7, RPL7A, RPL8, RPL9, RPLP0, RPLP1, RPLP2, RPS10, RPS11, RPS12, RPS13, RPS14, RPS15, RPS15A, RPS16, RPS17, RPS18, RPS19, RPS2, RPS20, RPS21, RPS23, RPS24, RPS25, RPS26, RPS27, RPS27A, RPS28, RPS29, RPS3, RPS3A, RPS4X, RPS4Y1, RPS5, RPS6, RPS7, RPS8, RPS9, RPSA, UBA52.
RPL17 is acted on by [activation] DNAJC3, GRSF1.
RPL17 is acted on by [catalysis, same complex, shared input] SECISBP2.
RPL17 is acted on by [catalysis] SEC11A, SEC11C, SPCS1, SPCS2, SPCS3.
RPL17 is functionally linked, without direction, to [same complex, shared input] CASC3, DDOST, EEFSEC, EIF4A3, EIF4G1, EIF5B, ETF1, GSPT1, GSPT2, IMPACT, MAGOH, MAGOHB, NCBP1, NCBP2, PABPC1, PPP2CA, PPP2R1A, PPP2R2A, RBM8A, RNPS1, RPN1, RPN2, SEC61B, SEC61G, SMG1, SMG5, SMG6, SMG7, SMG8, SMG9, SRP14, SRP19, SRP54, SRP68, SRP72, SRP9, SRPRA, SRPRB, SSR1, SSR2, SSR3, SSR4, TRAM1, UPF1, UPF2, UPF3A, UPF3B.
RPL17 is functionally linked, without direction, to [same complex] EIF2AK4, GCN1.
RPL17 is functionally linked, without direction, to [shared input] DCP1A, EEF2, EIF1AX, PNRC2.